Neocarzinostatin biosynthetic gene cluster (DoBISCUIT) (part 1 of 3)

Organism: Streptomyces carzinostaticus; strain ATCC 15944

Genes, in cluster order
- ncsC4 (Ncarz_00010, AY117439 10097-10894, +): putative NDP-hexose C-4 ketoreductase. deoxy aminosugar; 2.3 modification addition of sugar moiety
- ncsC3 (Ncarz_00020, AY117439 11170-12750, +): putative aminotransferase. deoxy aminosugar; 2.3 modification addition of sugar moiety
  PMID 15797213: The neocarzinostatin biosynthetic gene cluster from Streptomyces carzinostaticus ATCC 15944 involving two iterative type I polyketide synthases. (Chem Biol. , 2005) Curator's comment: Neocarzinostatin生合成遺伝子クラスターの報告。 ncsC3: Ammonia lyase/transferase 種々のhistidine or phenylalanine ammonia lyasesとC-1027生合成におけるaminomutase SgcC4に似ているNcsC3は、deoxysugar生合成においてC-2でアミノ基を取り込む。 histidineまたはphenylalanine ammonia lyasesで高く保存されたAla-Ser-Gly motifが完全に保存されていないことからlyaseとしての機能はないと推察。 相同性より機能付けしている。 Related Reference ACC Q8GMG0 NITE C1027_00330 PmId PMID 12785829: A novel 4-methylideneimidazole-5-one-containing tyrosine aminomutase in enediyne antitumor antibiotic C-1027 biosynthesis. (J Am Chem Soc. , 2003) PMID 14580219: Kinetic analysis of the 4-methylideneimidazole-5-one-containing tyrosine aminomutase in enediyne antitumor antibiotic C-1027 biosynthesis. (Biochemistry. , 2003) Curator's comment: Streptomyces globisporus Putative ammonia lyase/transferase [PMID:12785829] SgcC4の欠損株作製によりC-1027生産に必須であることを示した。また、E.coliで発現、精製。過剰発現株作製。酵素学的な解析から、SgcC4はl-tyrosineを(S)-beta-tyrosineへ変換する酵素tyrosine aminomutaseであることが証明された。また、MIO-mediated 2,3-aminomutase activityにcritical roleを示すAla-Ser-Gly motifのS153をalanineに置換したmutantの解析から、SgcC4は活性のためにMIOを要求する新規のaminomutaseであるとしている。 [PMID:14580219] site-directed mutagenesis実験から、SgcC4は中間体として4-hydroxycinnamateを経由してL-tyrosineを(S)-beta-tyrosinへ変換されることを示した。また、SgcC4はbeta-tyrosine racemase activityも検出されたが、alpha-tyrosine racemase activityは検出されなかった。
- Ncarz_00030 (AY117439 12823-13503, +): hypothetical protein. 5.4 hypothetical protein
  PMID 15797213: The neocarzinostatin biosynthetic gene cluster from Streptomyces carzinostaticus ATCC 15944 involving two iterative type I polyketide synthases. (Chem Biol. , 2005) Curator's comment: Neocarzinostatin生合成遺伝子クラスターの報告。 orf13: Unknown protein このORFについて機能解析されていない。
- Ncarz_00040 (AY117439 13500-14543, +): hypothetical protein. 5.4 hypothetical protein
  PMID 15797213: The neocarzinostatin biosynthetic gene cluster from Streptomyces carzinostaticus ATCC 15944 involving two iterative type I polyketide synthases. (Chem Biol. , 2005) Curator's comment: Neocarzinostatin生合成遺伝子クラスターの報告。 orf14: Unknown protein このORFについて機能解析されていない。
- ncsB1 (Ncarz_00050, AY117439 14674-15672, +): 2,7-hydroxy-5-methyl-1-naphthoic acid C-7 O-methyltransferase. naphthoic acid; 3.2 modification methylation; EC 2.1.1.-
  PMID 15797213: The neocarzinostatin biosynthetic gene cluster from Streptomyces carzinostaticus ATCC 15944 involving two iterative type I polyketide synthases. (Chem Biol. , 2005) PMID 18387946: Regiospecific O-methylation of naphthoic acids catalyzed by NcsB1, an O-methyltransferase involved in the biosynthesis of the enediyne antitumor antibiotic neocarzinostatin. (J Biol Chem. , 2008) PMID 19702337: Molecular basis of substrate promiscuity for the SAM-dependent O-methyltransferase NcsB1, involved in the biosynthesis of the enediyne antitumor antibiotic neocarzinostatin. (Biochemistry. , 2009) PMID 20735485: In vivo characterization of NcsB3 to establish the complete biosynthesis of the naphthoic acid moiety of the neocarzinostatin chromophore. (FEMS Microbiol Lett. , 2010) Curator's comment: [PMID:15797213] Neocarzinostatin生合成遺伝子クラスターの報告。 ncsB1: O-methyl transferase C-7のヒドロキシル基をメチル化すると推測。 このORFについて機能解析されていない。 [PMID:18387946] NcsB1の酵素学的解析論文。 in vitroで、O-methylation activity、反応速度論的解析、基質特異性など酵素学的解析をしている。その結果、NcsB1は2,7-dihydroxy-5-methyl-1-naphthoic acidを2-hydroxy-7-methoxy-5-methyl-1-naphthoic acidにするSAM-dependent O-methyltransferaseだとしている。しかしこの酵素は、様々なortho-hydoxynaphthoic acidsのhydroxy moietyを位置特異的にアルキル化することも可能であると示した。 [PMID:19702337] NcsB1の結晶構造解析論文。 結晶構造解析により酵素活性サイトの詳細な構造を解明し、基質の結合に酵素の再配向が関与する事がわかった。 また、基質認識に重要な残基を予測し、mutation株作製し生化学的な検討もしているようだ。 [PMID:20735485] ncsB3の機能解析論文。 ncsB,B1,B3をS.lividans TK24で発現。これらの産物をHPLCにて解析。種々のortho-hydroxy naphthoic acidsのhydroxy moietyを位置特異的
- Ncarz_00060 (AY117439 15786-16220, +): hypothetical protein. 5.4 hypothetical protein
  PMID 15797213: The neocarzinostatin biosynthetic gene cluster from Streptomyces carzinostaticus ATCC 15944 involving two iterative type I polyketide synthases. (Chem Biol. , 2005) Curator's comment: Neocarzinostatin生合成遺伝子クラスターの報告。 orf16: Unknown protein このORFについて機能解析されていない。
- ncsB (Ncarz_00070, AY117439 22015-16754, -): polyketide synthase. iterative naphthoic acid; 1.1 PKS
  modules and substrates: B1 acetyl-CoA; malonyl-CoA
  domain order (lower case is inactive): KS - AT - TH - KR - ACP
  PMID 15147895: Neocarzinostatin naphthoate synthase: an unique iterative type I PKS from neocarzinostatin producer Streptomyces carzinostaticus. (FEBS Lett. , 2004) PMID 15797213: The neocarzinostatin biosynthetic gene cluster from Streptomyces carzinostaticus ATCC 15944 involving two iterative type I polyketide synthases. (Chem Biol. , 2005) PMID 25238086: Insights into the programmed ketoreduction of partially reducing polyketide synthases: stereo- and substrate-specificity of the ketoreductase domain. (Org Biomol Chem. , 2014) Curator's comment: [PMID:15147895] ncsBの単離と機能解析報告。 ncsBは真菌の6-methyl salicylic acid synthaseや、orsellinic acid synthases (AviM and CalO5)と相同性を示すORF。 NcsBの配列解析で、dicarboxylic acidのCoAエステルの結合選択性を示すconserved motif 674GHSVG678の活性残基S676を保存していた。その100残基下流で保存されたモチーフ776AFHS779の中にinvariantな残基Ala, Hisが保存されており、Hisに隣接するPheからmalonyl-CoA ATだと特定している。 neocarzinostatin naphthoate synthaseを持つプラスミドを含んだS. lividans TK24 と S. coelicolor YU105の培養で、neocarzinostatinのnaphthoic acid部分の重要な中間体である2-hydroxy-5-methyl-1-naphthoic acid を同定した。さらに、新規産物2-hydroxy-5-hydroxymethyl-1-naphthoic acid も単離している。 --- [PMID:15797213] Neocarzinostatin生合成遺伝子クラスターの報告。 ncsB: Type I PKS : KS, AT, KR, DH, ACP neocarzinostatin naphthoate synthase (NNS) --- [PMID: 25238086] 反復性PKSにおいて一部を選択的に還元するKRについての調査。 Related Reference ACC P87162 PmId Curator's comment: BLAST id40% Aspergillus terreus_atX 6-methylsalicylic acid synthase 6-methylsalicylic acid synthase_ATXのdehydratase(DH) domainの機能的検証。 DH domainはACPに繋がれたbe
- ncsB2 (Ncarz_00080, AY117439 22479-24155, +): 2-hydroxy-7-methoxy-5-methyl-1-naphthoic acid--CoA ligase 2-hydroxy-7-methoxy-5-methyl-1-naphthoyl-CoA synthetase. naphthoic acid; 3.4 other modification; EC 6.2.1.-
  PMID 15797213: The neocarzinostatin biosynthetic gene cluster from Streptomyces carzinostaticus ATCC 15944 involving two iterative type I polyketide synthases. (Chem Biol. , 2005) PMID 17539640: Characterization of NcsB2 as a promiscuous naphthoic acid/coenzyme A ligase integral to the biosynthesis of the enediyne antitumor antibiotic neocarzinostatin. (J Am Chem Soc. , 2007) Curator's comment: [PMID:15797213] Neocarzinostatin生合成遺伝子クラスターの報告。 ncsB2: CoA-ligase naphthoyl-S-NcsBからenediyne coreへnaphthoyl moietyの付着を触媒する候補であるとしている。 このORFについて機能解析されていない。 [PMID:17539640] NcsB2の機能解析の報告 本論文にて、naphthoic acid moietyの生合成経路がreviseされている。また、orf27をNcsB4と改名している。 in vivo, in vitroでNcsB2の機能解析をしている。 CoA ligase活性をATP-[32P]pyrophosphate exchange assay、および、Coenzyme A arylation assayを確認している。また、酵素反応速度論的解析から、ncsB2は最適基質を2-hydroxy-7-methoxy-5-methyl-1-naphthoic acidであると同定している。Kcat/Km値は低くなるが2-hydroxy-5-methyl-1-naphthoic acidや2,7-dihydroxy-5-methyl-1-naphthoic acidも活性化した。
- Ncarz_00090 (AY117439 26377-24215, -): hypothetical protein. 5.4 hypothetical protein
  PMID 15797213: The neocarzinostatin biosynthetic gene cluster from Streptomyces carzinostaticus ATCC 15944 involving two iterative type I polyketide synthases. (Chem Biol. , 2005) Curator's comment: Neocarzinostatin生合成遺伝子クラスターの報告。 orf19: Membrane protein このORFについて機能解析されていない。
- ncsC (Ncarz_00100, AY117439 27188-26475, -): putative nucleotidyltransferase. deoxy aminosugar; 2.3 modification addition of sugar moiety; EC 2.7.7.-
  PMID 15797213: The neocarzinostatin biosynthetic gene cluster from Streptomyces carzinostaticus ATCC 15944 involving two iterative type I polyketide synthases. (Chem Biol. , 2005) Curator's comment: Neocarzinostatin生合成遺伝子クラスターの報告。 ncsC: dNDP-mannose synthase 相同性より機能付けしている。 dNDP-D-mannose synthasesに対するNcsCの配列相同性をもとに、sugar moietyの生合成はdNDP-D-mannoseから始まると提案している。 C-2ヒドロキシル基はNeocarzinostatin(NCS)のdeoxy aminosugar moietyでは最終的に欠損しているためD-glucose-1-phosphateから合成が始まり、NcsCがdNDP-D-glucose synthaseであることは除外出来ない。しかし、NcsC1のC末領域が既知のNGDHs(dNDP-D-glucose 4,6-dehydratase)と相同性が乏しくglucose 4,6-dehydratase enzymesの配列を用いたプライマーでNcsC1の増幅が出来ないことから、おそらくdNDP-D-mannoseがNcsC1の基質であると推定している。 Family/Domain FD IPR005835 Curator's comment: [IPR005835] Nucleotidyl transferase (Domain)
- ncsC1 (Ncarz_00110, AY117439 28198-27203, -): putative NDP-hexose 4,6-dehydratase. deoxy aminosugar; 2.3 modification addition of sugar moiety
  PMID 15797213: The neocarzinostatin biosynthetic gene cluster from Streptomyces carzinostaticus ATCC 15944 involving two iterative type I polyketide synthases. (Chem Biol. , 2005) Curator's comment: Neocarzinostatin生合成遺伝子クラスターの報告。 ncsC1: dNDP-hexose 4,6-dehydratase dNDP-4-keto-6-deoxyhexose形成を触媒することが知られているNGDH familyの酵素と相同性を示す。 相同性より機能付けしている。 dNDP-D-mannose synthasesに対するNcsCの配列相同性をもとに、sugar moietyの生合成はdNDP-D-mannoseから始まると提案している。 C-2ヒドロキシル基はNeocarzinostatinのdeoxy aminosugar moietyでは最終的に欠損しているためD-glucose-1-phosphateから合成が始まり、NcsCがdNDP-D-glucose synthaseであることは除外出来ない。しかし、NcsC1のC末領域が既知のNGDHs(dNDP-D-glucose 4,6-dehydratase)と相同性が乏しくglucose 4,6-dehydratase enzymesの配列を用いたプライマーでNcsC1の増幅が出来ないことから、おそらくdNDP-D-mannoseがNcsC1の基質であると推定している。 Related Reference ACC Q54116 PmId PMID 7883182: Cloning of the genes encoding thymidine diphosphoglucose 4,6-dehydratase and thymidine diphospho-4-keto-6-deoxyglucose 3,5-epimerase from the erythromycin-producing Saccharopolyspora erythraea. (Gene. , 1995) Curator's comment: Saccharopolyspora erythraea dTDP-glucose 4,6-dehydratase_gdh E.coliで発現・精製し、酵素活性を確かめている。
- ncsC5 (Ncarz_00120, AY117439 29060-28341, -): putative methyltransferase. deoxy aminosugar; 2.3 modification addition of sugar moiety; EC 2.1.1.-
  PMID 15797213: The neocarzinostatin biosynthetic gene cluster from Streptomyces carzinostaticus ATCC 15944 involving two iterative type I polyketide synthases. (Chem Biol. , 2005) Curator's comment: Neocarzinostatin生合成遺伝子クラスターの報告。 ncsC5: N-methyltransferase deoxy aminosugar生合成での様々なN-methyltransferasesに関係するNcsC5は、一級アミンをメチル化すると推定している。 このORFについて機能解析されていない。 Family/Domain FD IPR013216 Curator's comment: [IPR013216] Methyltransferase type 11 (Domain)
- ncsC6 (Ncarz_00130, AY117439 29285-30493, +): putative glycosyltransferase. deoxy aminosugar; 2.3 modification addition of sugar moiety
  PMID 15797213: The neocarzinostatin biosynthetic gene cluster from Streptomyces carzinostaticus ATCC 15944 involving two iterative type I polyketide synthases. (Chem Biol. , 2005) Curator's comment: Neocarzinostatin生合成遺伝子クラスターの報告。 ncsC6: Glycosyltransferase deoxy aminosugar moietyをenediyne coreへtransferするのに関与すると推測している。 このORFについて機能解析されていない。 Related Reference ACC A4VB68 PmId Curator's comment: Halobacterium volcanii Archaeal glycosylation protein D_aglD 2つのglycosylation proteinであるaglBおよびaglDの機能解析。 aglDの欠損株は、pentasaccharideへのfinal hexoseの付加を妨げた。
- Ncarz_00140 (AY117439 30490-31383, +): hypothetical protein. 5.4 hypothetical protein
  PMID 15797213: The neocarzinostatin biosynthetic gene cluster from Streptomyces carzinostaticus ATCC 15944 involving two iterative type I polyketide synthases. (Chem Biol. , 2005) Curator's comment: Neocarzinostatin生合成遺伝子クラスターの報告。 orf24: glucosidase Table.1のproposed functionでは、protein homologにhypothetical protein STM1317 [Salmonella enterica subsp. enterica serovar Typhimurium str. LT2]を表記している。 機能推測ができなかったとの記述あり。
- ncsA (Ncarz_00150, AY117439 31918-31475, -): neocarzinostatin apoprotein. 3.4 other modification
  PMID 15797213: The neocarzinostatin biosynthetic gene cluster from Streptomyces carzinostaticus ATCC 15944 involving two iterative type I polyketide synthases. (Chem Biol. , 2005) Curator's comment: [[PMID:15797213] Neocarzinostatin生合成遺伝子クラスターの報告 ncsA: Apo-protein resistance proteinをエンコードしていると推測している。 Related Reference ACC P0A3R9 PmId [39562] Neocarzinostatin: spectral characterization and separation of a non-protein chromophore. (Biochem Biophys Res Commun. , 1979) PMID 6448635: Stabilization of neocarzinostatin nonprotein chromophore activity by interaction with apoprotein and with HeLa cells. (Biochemistry. , 1980) PMID 6445563: Roles of chromophore and apo-protein in neocarzinostatin action. (Proc Natl Acad Sci U S A. , 1980) PMID 2967272: An antitumor polypeptide antibiotic neocarzinostatin: the mode of apo-protein--chromophore interaction. (J Antibiot (Tokyo). , 1988) Curator's comment: Streptomyces carzinostaticus_ncsA neocarzinostatin [PMID:39562] 非タンパク質性の低分子であるクロモフォア(NCS-Chr)とタンパク質部分であるアポネオカルチノスタチン(Apo-NCS)とが1:1のモル比で非共有結合的に結合している構造を有していた。 [PMID:6448635] apo-NCSが不安定なNCS-Chrを安定化し、またキャリヤとしての役割を担うことを明らかにした。 [PMID:2967272] NCSの生理活性の本体はNCS-Chrにあることを示した。 [PMID:2967272] NCS-chrはapo-NCSのC末端43peptide residueに結合しantimicrobial activityを示した。 [PMID:entryなし](1999) Enediyne Biosynthesis and Self-Resistance:A Progress Report クロモフォアプロテインenediynesはアポプロテインがhistoneを切断しDNAを暴露させること、その後chromophoreによりDNAを破壊するというtargeted delivery "two-pronged"attackを経由してin vivoで実際に機能しているかもしれないと推測。 また、Apo-NCSが恒
- ncsF1 (Ncarz_00160, AY117439 32765-33922, +): epoxide hydrolase. 3.4 other modification
  PMID 15797213: The neocarzinostatin biosynthetic gene cluster from Streptomyces carzinostaticus ATCC 15944 involving two iterative type I polyketide synthases. (Chem Biol. , 2005) PMID 20704329: Characterization of the epoxide hydrolase NcsF2 from the neocarzinostatin biosynthetic gene cluster. (Org Lett. , 2010) Curator's comment: [PMID:15797213] Neocarzinostatin生合成遺伝子クラスターの報告。 ncsF1: Epoxide hydrolase 相同性より機能付けされている。このORFについて機能解析はされていない。 [PMID:20704329] ncsF2の機能解析の報告。 epoxide hydrolaseと推測されるncsF1,ncsF2をE.coliにて発現・精製、過剰発現株作製。両酵素のracemic styrene oxideに対するEpoxide hydrolase活性を測定。NcsF1のracemic styrene oxideの加水分解産物のHPLCは、弱いピークを示した。活性触媒残基が一部保存されていない。NcsF1ではなくNcsF2がstyrene oxideの効率的な加水分解を行うと明記している。
- ncsB4 orf27 (Ncarz_00170, AY117439 35190-34420, -): hypothetical protein. 5.4 hypothetical protein
  PMID 15797213: The neocarzinostatin biosynthetic gene cluster from Streptomyces carzinostaticus ATCC 15944 involving two iterative type I polyketide synthases. (Chem Biol. , 2005) PMID 17539640: Characterization of NcsB2 as a promiscuous naphthoic acid/coenzyme A ligase integral to the biosynthesis of the enediyne antitumor antibiotic neocarzinostatin. (J Am Chem Soc. , 2007) Curator's comment: [PMID:15797213] Neocarzinostatin生合成遺伝子クラスターの報告。 orf27: Esterase/Hydrolase [PMID:17539640] NcsB2の機能解析論文。 この本文中で、orf27をNcsB4に改名したとの記述有り。 機能解析はされていないがacyltransferaseとしている。 NcsB4は、2-hydroxy-7-methoxy-5-methyl-1-naphthoyl CoA と enediyne coreのカップリング反応を触媒する酵素の候補だと提案されている。
- ncsB3 (Ncarz_00180, AY117439 36622-35390, -): cytochrome P450. naphthoic acid C-7 hydroxylate; 3.3 modification reduction
  PMID 15797213: The neocarzinostatin biosynthetic gene cluster from Streptomyces carzinostaticus ATCC 15944 involving two iterative type I polyketide synthases. (Chem Biol. , 2005) PMID 20735485: In vivo characterization of NcsB3 to establish the complete biosynthesis of the naphthoic acid moiety of the neocarzinostatin chromophore. (FEMS Microbiol Lett. , 2010) Curator's comment: [PMID:15797213] Neocarzinostatin生合成遺伝子クラスターの報告。 ncsB3: P-450 hydroxylase [PMID:20735485] NcsB3の機能解析報告。 ncsB,B1,B3をS.lividans TK24で発現。これらの産物をHPLCにて解析した結果、ncsB3はnaphthoic acidのC-7 positionでのhydroxylationを触媒するcytochrome P450であると示した。
- Ncarz_00190 (AY117439 37308-36937, -): hypothetical protein. 5.4 hypothetical protein
  PMID 15797213: The neocarzinostatin biosynthetic gene cluster from Streptomyces carzinostaticus ATCC 15944 involving two iterative type I polyketide synthases. (Chem Biol. , 2005) Curator's comment: Neocarzinostatin生合成遺伝子クラスターの報告。 orf29: Hydroxylase このORFの機能解析はされていない。
- ncsA1 (Ncarz_00200, AY117439 38906-37422, -): putative drug resistance transporter. 4.3 transport
  PMID 15797213: The neocarzinostatin biosynthetic gene cluster from Streptomyces carzinostaticus ATCC 15944 involving two iterative type I polyketide synthases. (Chem Biol. , 2005) Curator's comment: Neocarzinostatin生合成遺伝子クラスターの報告。 ncsA1:Efflux pump transporter このORFについて機能解析されていない。 Related Reference ACC Q9WVV3 PmId PMID 10198016: Mitomycin resistance in Streptomyces lavendulae includes a novel drug-binding-protein-dependent export system. (J Bacteriol. , 1999) Curator's comment: Streptomyces lavendulae Putative mitomycin C translocase_mct mct delution株ではmitomycin Cの感受性がかなり強くなる。 E.coliでmctを発現するとmitomycin C抵抗性が5倍に増え、細胞内の薬剤蓄積が減る。 mctとmrdを一緒にE.coliで発現すると、抵抗性は150倍になる。
- ncsR4 (Ncarz_00210, AY117439 39459-40076, +): putative TetR family transcriptional regulator. 4.1 transcriptional regulator
  PMID 15797213: The neocarzinostatin biosynthetic gene cluster from Streptomyces carzinostaticus ATCC 15944 involving two iterative type I polyketide synthases. (Chem Biol. , 2005) Curator's comment: Neocarzinostatin生合成遺伝子クラスターの報告。 ncsR4: TetR/AcrR family, transcriptional regulator このORFについて機能解析はされていない。 Family/Domain FD IPR001647 Curator's comment: [IPR001647] Transcription regulator, TetR-like, DNA-binding, bacterial/archaeal (Domain)
- Ncarz_00220 (AY117439 40368-41744, +): putative oxidoreductase. 5.1 general function
  PMID 15797213: The neocarzinostatin biosynthetic gene cluster from Streptomyces carzinostaticus ATCC 15944 involving two iterative type I polyketide synthases. (Chem Biol. , 2005) Curator's comment: Neocarzinostatin生合成遺伝子クラスターの報告。 orf32: Flavin-dependent oxidoreductase このORFについて機能解析はされていない。 Related Reference ACC Q9FUJ3 PmId Curator's comment: Arabidopsis thaliana Cytokinin dehydrogenase 2_CKX2 cytokinin oxidase/dehydrogenase(CKX) activityの測定をしている。CKX1,CKX2,CKx3,CKX4ともにCKX活性があることをみている。
- ncsF2 (Ncarz_00230, AY117439 43114-41951, -): epoxide hydrolase. enediyne core retaining type; 3.4 other modification
  PMID 15797213: The neocarzinostatin biosynthetic gene cluster from Streptomyces carzinostaticus ATCC 15944 involving two iterative type I polyketide synthases. (Chem Biol. , 2005) PMID 20704329: Characterization of the epoxide hydrolase NcsF2 from the neocarzinostatin biosynthetic gene cluster. (Org Lett. , 2010) PMID 23844627: Predictive model for epoxide hydrolase-generated stereochemistry in the biosynthesis of nine-membered enediyne antitumor antibiotics. (Biochemistry. , 2013) Curator's comment: [PMID:15797213](2005) Neocarzinostatin生合成遺伝子クラスターの報告。 ncsF2: Epoxide hydrolase 相同性より機能付けされている。このORFについて機能解析はされていない。 --- [PMID:20704329](2010) ncsF2の機能解析の報告。 epoxide hydrolaseと推測されるncsF1,ncsF2をE.coliにて発現・精製、過剰発現株作製。両酵素のracemic styrene oxideに対するepoxide hydrolase活性を測定。NcsF2について十分なepoxide hydrolase活性を確認した。NcsF1ではなくNcsF2がstyrene oxideの効率的な加水分解を行うと明記している。 --- [PMID: 23844627](2013) 9員環enediyne抗がん性抗生物質の立体化学は、異なる位置選択性を持つepoxide hydrolasesによってもたらされる。 ・inverting epoxide hydrolases (SgcF) (S)-epoxideを加水分解して(R)-diolを得る。 ・retaining epoxide hydrolases (NcsF2, KedF) (S)-epoxideを加水分解して(S)-diolを得る。 SgcF(W236Y)はretaining activityが3倍に増える。 NcsF2様変異のあるSgcF(W236Y/Q237M)はretaining activityが20倍に増える。 これに対し、 NcsF2(Y235W)は活性なし。 SgcF様変異のあるNcsF2は不溶性のため精製できていない。 Table 2.でのNcsF2のSteady-State Kinetic Parametersは[PMID:20704329]の引用で、R選択性が示されている。 SgcF(W236Y)とSgcF(W236Y/Q237M)はNcsF2様のR選択性になるが、同じ残基を保存しているKedFは反対のS選択性である。したがってこれら残基以外のactive siteの特徴がKedF 対 NcsF2でのエナンチオ選択性を方向付け、NcsF2の珍しいR選択性は追加的な隣接epoxideに由来するputative 
- orf34 (Ncarz_00240, AY117439 43345-44670, +): putative monooxygenase. 3.3 modification reduction
  PMID 15797213: The neocarzinostatin biosynthetic gene cluster from Streptomyces carzinostaticus ATCC 15944 involving two iterative type I polyketide synthases. (Chem Biol. , 2005) Curator's comment: Neocarzinostatin生合成遺伝子クラスターの報告。 orf34: Oxygenase/Hydroxylase このORFについて機能解析はされていない。 Related Reference ACC B5M9L6 NITE Lasal_00200 PmId PMID 22506807: Sequential enzymatic epoxidation involved in polyether lasalocid biosynthesis. (J Am Chem Soc. , 2012) PMID 23796908: Biosynthetic machinery of ionophore polyether lasalocid: enzymatic construction of polyether skeleton. (Curr Opin Chem Biol. , 2013) Curator's comment: Blast id37% Streptomyces lasaliensis ATCC 35851_lsd18 Putative epoxidase GenBank,UniprotではATCC31180と登録されているが、clusterの報告論文[PMID:19129623]ではATCC35851であるとされている。 --- [PMID:22506807](2012) Lsd18がprelasalocidのbisepoxylasalocidへのsequential epoxydationに関与するようだ。 酵素学的エポキシ化反応の解析。 --- [PMID:23796908](2013) Lsd18,Lsd19について続報有り。abstract only. ACC B5M9L6 NITE Lasal2_00240 PmId PMID 19025863: Analysis of specific mutants in the lasalocid gene cluster: evidence for enzymatic catalysis of a disfavoured polyether ring closure. (Chembiochem. , 2008) Curator's comment: Blast id37% Streptomyces lasaliensis NRRL3382R(ATCC 31180)_lasC Putative epoxidase S. lasaliensis ATCC31180におけるLasalocid生合成gene clusterの報告。 lasC deletion mutant作製し機能推定している。 flavin-linked epoxidaseをコードしていると予測されているlasCを欠損すると、lasalocidとiso-lasalocid両方の生産ができなかったことから、full-length polyketide productの放出より前にポリエーテル環の酸化的環化がPKSで行われていると思わ
- ncsE11 (Ncarz_00250, AY117439 45578-44775, -): hypothetical protein. 5.4 hypothetical protein
  PMID 15797213: The neocarzinostatin biosynthetic gene cluster from Streptomyces carzinostaticus ATCC 15944 involving two iterative type I polyketide synthases. (Chem Biol. , 2005) Curator's comment: Neocarzinostatin生合成遺伝子クラスターの報告。 ncsE11: Unknown protein ncsE-ncsE11とncsF1-ncsF2が、NCS enediyne core biosynthesisに関与するとしている。 このORFについて機能解析はされていない。
- ncsE9 (Ncarz_00260, AY117439 47373-45715, -): putative oxidoreductase. 5.1 general function
  PMID 15797213: The neocarzinostatin biosynthetic gene cluster from Streptomyces carzinostaticus ATCC 15944 involving two iterative type I polyketide synthases. (Chem Biol. , 2005) Curator's comment: Neocarzinostatin生合成遺伝子クラスターの報告。 ncsE9: FAD-dependent oxidoreductase ncsE-E11, ncsF1, ncsF2はenediyne core biosynthesisに関与する。 このORFについて機能解析はされていない。 Related Reference ACC P12676 PmId PMID 2914858: Nucleotide sequence of the gene for cholesterol oxidase from a Streptomyces sp. (J Bacteriol. , 1989) PMID 10194345: Crystal structure determination of cholesterol oxidase from Streptomyces and structural characterization of key active site mutants. (Biochemistry. , 1999) Curator's comment: Streptomyces sp._choA Cholesterol oxidase EC 1.1.3.6/5.3.3.1 [25%id, 5e-18] [PMID:2914858] choA geneのシーケンス解析。 secreted cholesterol oxidaseであると推定された。 [PMID:10194345] choAの結晶構造解析 活性中心が同定されている。 Family/Domain FD IPR007867, IPR000172 Curator's comment: [IPR007867] Glucose-methanol-choline oxidoreductase, C-terminal (Domain) [IPR000172] Glucose-methanol-choline oxidoreductase, N-terminal (Domain)
- ncsE8 (Ncarz_00270, AY117439 47969-47370, -): hypothetical protein. 5.4 hypothetical protein
  PMID 15797213: The neocarzinostatin biosynthetic gene cluster from Streptomyces carzinostaticus ATCC 15944 involving two iterative type I polyketide synthases. (Chem Biol. , 2005) Curator's comment: Neocarzinostatin生合成遺伝子クラスターの報告。 ncsE8: Unknown protein ncsE-E11, ncsF1, ncsF2はenediyne core biosynthesisに関与すると記述しているが、機能解析はされていない。